A2ACT7
Organism: Mus musculus

Receptors in cell-cell communication lists:
1. A2APM2: listed by OmniPath ligrecextra
2. Itgb1 (Integrin beta-1): listed by OmniPath ligrecextra; PMID 32196115
3. Mag (Myelin-associated glycoprotein): listed by OmniPath ligrecextra; PMID 2446864, 32196115
4. Sdc1 (Syndecan-1): listed by OmniPath ligrecextra
5. Sdc4 (Syndecan-4): listed by OmniPath ligrecextra